Representative ofIFN-independentMITA functions
Beyond interferons: Non-canonical roles of MITA/STING. Liting Zhang, et al. Cell Insight. 2025 Oct;4(5). PMC12375256, F2

Representative ofIFN-independentMITA functions.① MITA, which resides at the ER at rest, regulates lipid and glucose metabolism by targeting key metabolic enzymes, such as FADS2 and HK2. It inhibits the activity of these enzymes, thereby restricting polyunsaturated fatty acid synthesis and aerobic glycolysis, which are critical for resolving inflammation and tumor progression. Cytosolic DNA fragments bind to cGAS, activating the MITA pathway. Upon binding to cGAMP, MITA interacts with PERK, leading to its activation. Activated PERK phosphorylates eIF2α, which promotes a selective translational program that is essential for the regulation of cellular senescence.② Upon activation by cGAMP, MITA translocates from the ER to the ERGIC. A portion of MITA mediates the formation of single-membrane vesicles. The MITA-containing ERGIC membrane serves as a potential membrane source. This process, with the assistance of ATG16L1-ATG5-ATG12 and LC3, contributes to the formation of these single-membrane vesicles, which are critical for the clearance of cytosolic DNA and pathogens.③ After reaching the Golgi, the proton channel activity of MITA leads to the elevation of Golgi and Golgi-derived vesicle pH. Subsequently, the lipidation of GABARAP promotes the activation of the transcription factor TFEB and enhances lysosome biogenesis.④ The MITA-IRF3 signal induces the expression of pro-inflammatory cytokines by activating NF-κB. Furthermore, the IRF3-BAX complex is transported to the mitochondria, triggering apoptosis

Candidate Homo sapiens genes, from OCR of the figure and alias matching: HK2, FADS2, CGAS, ATG16L1, ATG5, ATG12, TFEB, EIF2A, BAX, TBK1, IRF3
